MNXR120712: reaction in the MetaNetX namespace

Reaction: diphosphate + 3-hydroxyquinaldate adenylate = 3-Hydroxyquinaldic acid + ATP
Mass and charge balanced.
Compounds:
- diphosphate (MNXM11; chebi:33019), HO7P2, charge -3, SMILES [H]OP(=O)([O-])OP(=O)([O-])[O-]
- 3-hydroxyquinaldate adenylate (MNXM164241; metacycM:CPD-18559), C20H18N6O9P, charge -1, SMILES NC1=NC=NC2=C1N=CN2[C@@H]1O[C@H](COP(=O)([O-])OC(=O)C2=NC3=CC=CC=C3C=C2O)[C@@H](O)[C@H]1O
- 3-Hydroxyquinaldic acid (MNXM36552; keggC:C18621), C10H7NO3, charge 0, SMILES O=C(O)C1=C(O)C=C2C=CC=CC2=N1
- ATP (MNXM3; chebi:30616), C10H12N5O13P3, charge -4, SMILES NC1=NC=NC2=C1N=CN2[C@@H]1O[C@H](COP(=O)([O-])OP(=O)([O-])OP(=O)([O-])[O-])[C@@H](O)[C@H]1O
EC numbers: 2.7.7

The same reaction in each source database:
- MetaCyc RXN-17170: 3-hydroxyquinaldate + ATP + H+ => 3-hydroxyquinaldate adenylate + diphosphate
- ModelSEED rxn42858: ATP + 3-Hydroxyquinaldic acid = PPi + 3-hydroxyquinaldate adenylate
